Reaction: 3-hydroxy-(5Z,8Z,11Z)-dodecatrienoyl-CoA + NAD(+) = 3-oxo-(5Z,8Z,11Z)-dodecatrienoyl-CoA + NADH
Not balanced or not checked.
Compounds:
- 3-hydroxy-(5Z,8Z,11Z)-dodecatrienoyl-CoA (MNXM1091771; biggM:3hdd5811coa)
- NAD(+) (MNXM8; chebi:57540), C21H26N7O14P2, charge -1, SMILES NC(=O)C1=CC=C[N+]([C@@H]2O[C@H](COP(=O)([O-])OP(=O)([O-])OC[C@H]3O[C@@H](N4C=NC5=C4N=CN=C5N)[C@H](O)[C@@H]3O)[C@@H](O)[C@H]2O)=C1
- 3-oxo-(5Z,8Z,11Z)-dodecatrienoyl-CoA (MNXM1091867; biggM:3odd5811coa)
- NADH (MNXM10; chebi:57945), C21H27N7O14P2, charge -2, SMILES NC(=O)C1=CN([C@@H]2O[C@H](COP(=O)([O-])OP(=O)([O-])OC[C@H]3O[C@@H](N4C=NC5=C4N=CN=C5N)[C@H](O)[C@@H]3O)[C@@H](O)[C@H]2O)C=CC1

The same reaction in each source database:
- BiGG: H+ + Nicotinamide adenine dinucleotide - reduced + 3-oxo-(5Z,8Z,11Z)-dodecatrienoyl-CoA = Nicotinamide adenine dinucleotide + 3-hydroxy-(5Z,8Z,11Z)-dodecatrienoyl-CoA

Names: 3-hydroxacyl-CoA dehydrogenase (12:3 3-hydroxy-(5Z,8Z,11Z))

Source identifiers: BiGG HADH123_3H5Z8Z11Z_m
MetaNetX MNXR158038
